# centriolar satellite-associated tubulin polyglutamylase complex regulator 1
KEGG ortholog K26165
Symbol: CSTPP1

Functional classification
  KEGG Orthology (KO) > Brite Hierarchies > Protein families: genetic information processing > Chromosome and associated proteins
  Chromosome and associated proteins > Eukaryotic type > Centrosome formation proteins > Microtubules and associated factors > Microtubule-associated proteins

Genes in model organisms
  Homo sapiens (human): CSTPP1
  Mus musculus (house mouse): Cstpp1
  Rattus norvegicus (rat): Cstpp1
  Danio rerio (zebrafish): cstpp1

References
  Wang L et al. Regulators of tubulin polyglutamylation control nuclear shape and cilium disassembly by balancing microtubule and actin assembly. Cell Res 32:190-209 (2022) PMID:34782749
